New Model (BioModels BIOMD0000000533, file Steckmann2012 (F4).xml)

Compartments: cell (size 1)

Species
- RCT0: initial 76; fixed
- alpha: initial 11; fixed
- BN1: initial 13; fixed
- BN2: initial 0; fixed
- BN3: initial 0; fixed
- BN4: initial 0; fixed
- BTX: initial 0; fixed
- BM: initial 0; fixed
- RCT1: initial 0; fixed
- RC: initial 76; fixed
- beta: initial 13; fixed
- BN5: initial 0; fixed
- BN6: initial 0; fixed

Rules and equations
- RC = RCT0 + RCT1
- beta = BM + BN1 + BN2 + BN3 + BN4 + BN5 + BN6 + BTX
- d(RCT0)/dt = (-k0) * (epsilon + BM) * RCT0 - k1 * BTX * RCT0
- d(alpha)/dt = k1 * BTX * RCT0 - k2 * BTX^q * alpha
- d(BN1)/dt = k2 * BTX^q * alpha - 6 * k3 * BN1
- d(BN2)/dt = 6 * k3 * BN1 - 6 * k3 * BN2
- d(BN3)/dt = 6 * k3 * BN2 - 6 * k3 * BN3
- d(BN4)/dt = 6 * k3 * BN3 - 6 * k3 * BN4
- d(BTX)/dt = 6 * k3 * BN6 - k4 * BTX
- d(BM)/dt = k4 * BTX
- d(RCT1)/dt = k0 * (epsilon + BM) * RCT0
- d(BN5)/dt = 6 * k3 * BN4 - 6 * k3 * BN5
- d(BN6)/dt = 6 * k3 * BN5 - 6 * k3 * BN6

Parameters
k0 = 0.0154; k1 = 0.0318; k2 = 0.0282; k3 = 0.0565; k4 = 0.52; q = 2; epsilon = 0